EC 2.3.1.184: acyl-homoserine-lactone synthase (BRENDA) (part 2 of 3)

Protein in Aeromonas hydrophila: pathogen of fish, humans, and amphibians, strain AH-1N, gene ahyI [Kirke 2004]; bacterium from pig intestine [Yang 2018]; ahyI (Q44058) [Jin 2020]
Natural substrates and products in Aeromonas hydrophila: the LuxR homologue AhyR regulates AhyI positively and negatively in a growth phase-dependent manner, regulation overview [Kirke 2004]; S-adenosyl-L-methionine + butyryl-[acyl-carrier protein] -> 5'-methylthioadenosine + N-butyryl-L-homoserine-1,4-lactone + [acyl-carrier protein] (substrate of AhyI) [Kirke 2004]
Substrates and products in Aeromonas hydrophila: butyryl-[acyl-carrier protein] + S-adenosyl-L-methionine -> [acyl-carrier protein] + S-methyl-5'-thioadenosine + N-butanoyl-L-homoserine lactone [Jin 2020]
Activators (+) in Aeromonas hydrophila: AhyR (the LuxR homologue AhyR regulates AhyI positively and negatively in a growth phase-dependent manner) [Kirke 2004]; N-butyryl-L-homoserine-1,4-lactone induces the expression of AhyI, not by binding to DNA, requiring AhyR [Kirke 2004]
Inhibitors (-) in Aeromonas hydrophila: AhyR (the AhyR regulates AhyI positively and negatively in a growth phase-dependent manner) [Kirke 2004]
KM in Aeromonas hydrophila: 0.0096 mM for butyryl-[acyl-carrier protein] (pH 8.0, 37°C) [Jin 2020]
Function in Aeromonas hydrophila: metabolism (the enzyme is involved in biosynthesis of N-acyl homoserine lactone) [Jin 2020]
Cloning in Aeromonas hydrophila: recombinant maltose binding protein-fusion protein AhyR binds to the ahyI promoter region [Kirke 2004]; expression in Escherichia coli [Yang 2018]; overexpression in Escherichia coli Rosetta (DE3) [Jin 2020]
Names used in Aeromonas hydrophila: AhyI [Kirke 2004, Jin 2020]; N-acyl homoserine lactone synthase [Kirke 2004]; LuxI [Yang 2018]

Protein in Yersinia pestis: studied in [Kirwan 2006]; gene ypeI [Tsai 2010]
Natural substrates and products in Yersinia pestis: substrate specificities of native strain KIM6+ enzyme and recombinant YspI expressed in Escherichia coli strain BL21(DE3), the recombinant enzyme shows a similar substrate profile as the native enzyme, overview [Kirwan 2006]; S-adenosyl-L-methionine + 3-oxodecanoyl-[acyl-carrier protein] -> 5'-methylthioadenosine + N-3-oxodecanoyl-L-homoserine-1,4-lactone + [acyl-carrier protein] (substrate of YspI; product: mass spectrometry product determination) [Kirwan 2006]; S-adenosyl-L-methionine + 3-oxohexanoyl-[acyl-carrier protein] -> 5'-methylthioadenosine + N-3-oxohexanoyl-L-homoserine-1,4-lactone + [acyl-carrier protein] (substrate of YspI; product: mass spectrometry product determination) [Kirwan 2006]; S-adenosyl-L-methionine + 3-oxooctanoyl-[acyl-carrier protein] -> 5'-methylthioadenosine + N-3-oxooctanoyl-L-homoserine-1,4-lactone + [acyl-carrier protein] (substrate of YspI; product: mass spectrometry product determination) [Kirwan 2006]; S-adenosyl-L-methionine + hexanoyl-[acyl-carrier protein] -> 5'-methylthioadenosine + N-hexanoyl-L-homoserine-1,4-lactone + [acyl-carrier protein] (substrate of YspI; product: mass spectrometry product determination) [Kirwan 2006]; S-adenosyl-L-methionine + octanoyl-[acyl-carrier protein] -> 5'-methylthioadenosine + N-octanoyl-L-homoserine-1,4-lactone + [acyl-carrier protein] (substrate of YspI; product: mass spectrometry product determination) [Kirwan 2006]; 3-oxohexanoyl-[acyl-carrier protein] + S-adenosyl-L-methionine -> [acyl-carrier protein] + S-methyl-5'-thioadenosine + N-3-oxohexanoyl-L-homoserine lactone [Tsai 2010]; an acyl-[acyl-carrier protein] + S-adenosyl-L-methionine -> an [acyl-carrier protein] + S-methyl-5'-thioadenosine + an N-acyl-L-homoserine lactone [Tsai 2010]
Substrates and products in Yersinia pestis: substrate specificities of native and recombinant YspI, the recombinant enzyme shows a similar substrate profile as the native enzyme, overview [Kirwan 2006]
Function in Yersinia pestis: molecular mechanism of action of LuxR-like YpeR as transcription factor, the organism encodes two LuxR/LuxI, e.g. the YpeI/YpeR, systems, overview [Tsai 2010]; physiological function (chemical communication within populations of bacteria enable them to estimate their population density, a process sometimes referred to as quorum sensing. Signalling among Proteobacteria often involves N-acyl-homoserine lactones, which have identical polar head groups and a variety of hydrophobic acyl groups that differ in length, oxidation, and desaturation. AHL signal molecules are often referred to as autoinducers. They are synthesized by LuxI-type AHL synthases. Most LuxR-type receptors, i.e. LuxR, LasR, and TraR, require N-acyl-homoserine lactones for function and in at least some cases, N-acyl-homoserine lactones are required for protein folding and protease resistance) [Tsai 2010]
Cloning in Yersinia pestis: gene yspI, expression of wild-type enzyme in Escherichia coli strain BL21(DE3), the recombinant enzyme shows a similar substrate profile as the native enzyme [Kirwan 2006]
Names used in Yersinia pestis: AHL synthase [Kirwan 2006, Tsai 2010]; YspI [Kirwan 2006]; YpeRI [Tsai 2010]

Protein in Dickeya chrysanthemi: expI (A8D7L4) (pv. zeae strain EC1 and knockout mutants created via transposons) [Hussain 2008]; gene expI [Tsai 2010]
Natural substrates and products in Dickeya chrysanthemi: 3-oxohexanoyl-[acyl-carrier protein] + S-adenosyl-L-methionine -> [acyl-carrier protein] + S-methyl-5'-thioadenosine + N-3-oxohexanoyl-L-homoserine lactone [Tsai 2010]; an acyl-[acyl-carrier protein] + S-adenosyl-L-methionine -> [acyl-carrier protein] + S-methyl-5'-thioadenosine + an N-acyl-L-homoserine lactone [Tsai 2010]
Function in Dickeya chrysanthemi: physiological function (Null mutation of expIEcz in the Erwinia chrysanthemi pv. zeae strain EC1 abolished acyl-homoserine lactone production, increased bacterial swimming and swarming motility, disabled formation of multicell aggregates, and attenuated virulence of the pathogen on potato tubers.) [Hussain 2008]; evolution (ExpI is related to members of the LuxI family) [Tsai 2010]; malfunction (mutation of expI abolishes production of two N-acyl-L-homoserine lactones, but does not affect the production of a third one, suggesting the existence of at least one more AHL synthase gene. Mutations of expI and expR have little effect on pectate lyase synthesis, which remains quorum-regulated) [Tsai 2010]; molecular mechanism of action of ExpR as transcription factor, overview [Tsai 2010]; physiological function (ExpI controls the expression of the corresponding genes encoding enzymes capable of degrading pectate, cellulose, and protein involved in maceration of plant tissues of the pathogen's host plants. Chemical communication within populations of bacteria enable them to estimate their population density, a process sometimes referred to as quorum sensing. Signalling among Proteobacteria often involves N-acyl-homoserine lactones, which have identical polar head groups and a variety of hydrophobic acyl groups that differ in length, oxidation, and desaturation. AHL signal molecules are often referred to as autoinducers. They are synthesized by LuxI-type AHL synthases. Most LuxR-type receptors, i.e. LuxR, LasR, and TraR, require N-acyl-homoserine lactones for function and in at least some cases, N-acyl-homoserine lactones are required for protein folding and protease resistance. Apo-ExpR autorepresses its synthesis, while N-3-oxohexanoyl-L-homoserine lactone almost fully blocked autorepression) [Tsai 2010]
Expression in Dickeya chrysanthemi: down-regulated (ExpR1 negatively regulates ExpI expression) [Tsai 2010]
Variants in Dickeya chrysanthemi: knockout mutants of strain EC1 are created via transposons [Hussain 2008]
Cloning in Dickeya chrysanthemi: gene expI, is transcribed convergently and overlapping at their 3' ends with gene expR [Tsai 2010]
Names used in Dickeya chrysanthemi: expIEcz [Hussain 2008]; AHL synthase [Tsai 2010]; ExpI [Tsai 2010]

Protein in Pectobacterium carotovorum subsp. carotovorum: Q6R8K9 (i.e. Pectobacterium carotovora ssp. carotovora, genes expISCC1 and expISCC3065) [Brader 2005]
Reaction and mechanism in Pectobacterium carotovorum subsp. carotovorum: an acyl-[acyl-carrier protein] + S-adenosyl-L-methionine = an [acyl-carrier protein] + S-methyl-5'-thioadenosine + an N-acyl-L-homoserine lactone (molecular basis of acyl chain length specificity) [Brader 2005]
Natural substrates and products in Pectobacterium carotovorum subsp. carotovorum: S-adenosyl-L-methionine + 3-oxohexanoyl-[acyl-carrier protein] -> 5'-methylthioadenosine + N-3-oxohexanoyl-L-homoserine-1,4-lactone + [acyl-carrier protein] (substrate of wild-type ExpISCC1, specific for) [Brader 2005]; S-adenosyl-L-methionine + 3-oxooctanoyl-[acyl-carrier protein] -> 5'-methylthioadenosine + N-3-oxooctanoyl-L-homoserine-1,4-lactone + [acyl-carrier protein] (substrate of wild-type ExpISCC3065, specific for) [Brader 2005]
Substrates and products in Pectobacterium carotovorum subsp. carotovorum: substrate specificities of wild-type and mutant ExpISCC1 and ExpISCC3065 enzymes [Brader 2005]; S-adenosyl-L-methionine + hexanoyl-[acyl-carrier protein] -> 5'-methylthioadenosine + N-hexanoyl-L-homoserine-1,4-lactone + [acyl-carrier protein] (substrate of wild-type ExpISCC1, very low activity) [Brader 2005]; S-adenosyl-L-methionine + octanoyl-[acyl-carrier protein] -> 5'-methylthioadenosine + N-octanoyl-L-homoserine-1,4-lactone + [acyl-carrier protein] (substrate of wild-type ExpISCC3065, very low activity) [Brader 2005]
Variants in Pectobacterium carotovorum subsp. carotovorum: F69L (site-directed mutagenesis of ExpISCC1, the mutant shows altered substrate acyl-chain lemgth specificity compared to the wild-type enzyme) [Brader 2005]; M127T (site-directed mutagenesis of ExpISCC1, the mutant shows altered substrate acyl-chain lemgth specificity compared to the wild-type enzyme) [Brader 2005]
Cloning in Pectobacterium carotovorum subsp. carotovorum: gene expISCC1, expression of wild-type and mutant enzymes in Escherichai coli, inoculation of Solanum tuberosum tubers [Brader 2005]
Names used in Pectobacterium carotovorum subsp. carotovorum: acylhomoserine lactone synthase [Brader 2005]; AHSL synthase [Brader 2005]; ExpISCC1 [Brader 2005]; ExpISCC3065 [Brader 2005]

Protein in Acinetobacter sp.: clinical isolates, gene abaI [Anbazhagan 2012]; studied in [How 2015]
Natural substrates and products in Acinetobacter sp.: an acyl-[acyl-carrier protein] + S-adenosyl-L-methionine -> an [acyl-carrier protein] + S-methyl-5'-thioadenosine + an N-acyl-L-homoserine lactone [Anbazhagan 2012]; five of the clinical isolates produce N-decanoyl homoserine lactone and two isolates produce acyl-homoserine lactone with a chain length equal to C12 [Anbazhagan 2012]; N-decanoyl -[acyl-carrier protein] + S-adenosyl-L-methionine -> [acyl-carrier protein] + S-methyl-5'-thioadenosine + N-decanoyl -L-homoserine lactone [Anbazhagan 2012]
Substrates and products in Acinetobacter sp.: 3-hydroxydodecanoyl-[acyl-carrier protein] + S-adenosyl-L-methionine -> N-(3-hydroxydodecanoyl)-L-homoserine lactone + [acyl-carrier protein] + S-methyl-5'-thioadenosine (product: N-(3-hydroxydodecanoyl)-L-homoserine lactone is produced more abundantly than N-(3-oxododecanoyl)-L-homoserine lactone) [How 2015]; 3-oxododecanoyl-[acyl-carrier protein] + S-adenosyl-L-methionine -> N-(3-oxododecanoyl)-L-homoserine lactone + [acyl-carrier protein] + S-methyl-5'-thioadenosine [How 2015]
Function in Acinetobacter sp.: physiological function (abaI encodes an enzyme that is involved in production of N-acyl-homoserine lactones as quorum sensing signal molecules. The signal molecules aid in biofilm formation which in turn confer various properties of pathogenicity to the clinical isolates including drug resistance. Quorum sensing is a regulatory mechanism which enables bacteria to make collective decisions with respect to the expression of a specific set of genes. These includes genes involved in biofilm formation and virulence) [Anbazhagan 2012]
Variants in Acinetobacter sp.: inactivation of abaI gene in the chromosome of the Acinetobacter spp. S117 by insertion disruption, using the middle along with the flanking chromosomal DNA cloned into pUC18-based suicide delivery vector from Escherichia coli K12 carrying the pUC18-abaI::Tc plasmid, introduction of the plasmid by conjugation [Anbazhagan 2012]
Subunits in Acinetobacter sp.: x * 20500, SDS-PAGE [How 2015]
Molecular weight in Acinetobacter sp.: 20500 Da (x * 20500, SDS-PAGE) [How 2015]
Cloning in Acinetobacter sp.: gene abaI, DNA and amino acid sequence determination and analysis in the different clinical isolates [Anbazhagan 2012]; expression in Escherichia coli [How 2015]
Names used in Acinetobacter sp.: ACII [How 2015]

Protein in Pantoea stewartii subsp. stewartii: studied in [Watson 2001, Chakrabarti 2003]
Reaction and mechanism in Pantoea stewartii subsp. stewartii: an acyl-[acyl-carrier protein] + S-adenosyl-L-methionine = an [acyl-carrier protein] + S-methyl-5'-thioadenosine + an N-acyl-L-homoserine lactone (functional sites and evolutionary relations, e.g. to the N-acetyltransferase superfamily, ligand docking) [Chakrabarti 2003]
Natural substrates and products in Pantoea stewartii subsp. stewartii: key enzyme of the quorum-sensing signaling pathway [Chakrabarti 2003]
Subunits in Pantoea stewartii subsp. stewartii: functional sites and evolutionary relations, e.g. to the N-acetyltransferase superfamily, amino acid sequence and functionally or structurally important site comparisons [Chakrabarti 2003]
Crystal structure in Pantoea stewartii subsp. stewartii: purified recombinant His-tagged enzyme, vapor diffusion, 6 mg/ml protein in 0.1 M MES, pH 6.1, 14% PEG 4000, 6% 2-propanol, 0.03% 2-mercaptoethanol, 10 mM EDTA, and 0.5% NaN3, addition of agarose reduces the formation of a protein skin on the drop surface, X-ray diffraction structure determination and analysis at 1.14-1.19 A resolution, MAD phasing, modeling [Watson 2001]; crystal structure analysis, three-dimensional modeling [Chakrabarti 2003]
Cloning in Pantoea stewartii subsp. stewartii: overexpression of His-tagged enzyme in Escherichia coli straoin BL21(DE3) [Watson 2001]
Purification in Pantoea stewartii subsp. stewartii: recombinant His-tagged enzyme from Escherichia coli strain BL21(DE3) by nickel affinity chromatography and dialysis [Watson 2001]
Names used in Pantoea stewartii subsp. stewartii: acyl-homoserinelactone synthase [Watson 2001]; AHL synthase [Watson 2001, Chakrabarti 2003]; EsaI [Watson 2001, Chakrabarti 2003]; acylhomoserine lactone synthase [Chakrabarti 2003]; the enzyme belongs to the AHL synthase superfamily [Chakrabarti 2003]

Protein in Pseudomonas putida: gene ppuI [Rampioni 2012]; studied in [Hosoe 2020]
Natural substrates and products in Pseudomonas putida: 3-oxo-dodecanoyl-[acyl-carrier protein] + S-adenosyl-L-methionine -> [acyl-carrier protein] + S-methyl-5'-thioadenosine + N-3-oxododecanoyl-L-homoserine lactone [Rampioni 2012]
Inhibitors (-) in Pseudomonas putida: 9-hydroxy-2-propyl-4H-pyrido[1,2-a]pyrimidin-4-one [Rampioni 2012]; N-(3-oxocyclohex-1-en-1-yl)octanamide [Rampioni 2012]
Function in Pseudomonas putida: physiological function (quorum sensing systems rely on a signal receptor and a synthase producing N-acyl-homoserine lactone(s) as the signal molecule(s). The rsaL gene, located between the signal receptor and synthase genes, encodes a repressor limiting signal synthase expression and hence signal molecule production, molecular mechanism of action of the RsaL protein in the plant growth-promoting rhizobacterium Pseudomonas putida WCS358, overview) [Rampioni 2012]
Expression in Pseudomonas putida: down-regulated (RsaLWCS displays a strong repressive effect on the promoter of the quorum sensing signal synthase gene, ppuI. Purified RsaLWCS specifically binds to ppuI on a DNA region overlapping the predicted sigma70-binding site, but the RsaLWCS protein is not able to form stable complexes efficiently with a probe encompassing the ppuI promoter, the RsaLWCS/PppuI complex is not stable in vitro, RsaLWCS needs a molecular interactor/cofactor specific for Pseudomonas putida WCS358 to repress ppuI transcription. RsaLWCS regulates siderophore-mediated growth limitation of plant pathogens and biofilmcformation, two processes relevant for plant growth-promoting activity. Mutational analysis using a chimeric RsaLWCS mutant, RsaLWCS molecular mechanism, overview) [Rampioni 2012]
Cloning in Pseudomonas putida: gene ppuI, genetic organization and ppu genetic locus [Rampioni 2012]
Names used in Pseudomonas putida: PppuI [Rampioni 2012]; hdtS [Hosoe 2020]; N-acyl-homoserine lactone synthase [Hosoe 2020]

Protein in Acinetobacter baumannii: abaI (B0FLN1) [Niu 2008]
Natural substrates and products in Acinetobacter baumannii: an acyl-[acyl-carrier protein] + S-adenosyl-L-methionine -> [acyl-carrier protein] + S-methyl-5'-thioadenosine + an N-acyl-L-homoserine lactone [Niu 2008]
Activators (+) in Acinetobacter baumannii: 3-hydroxy-C12-HSL (abaI is regulated by a positive-feedback loop involving self-produced acyl-homoserine lactone signals) [Niu 2008]
Variants in Acinetobacter baumannii: abaI_Km mutant (mutant failed to produce any detectable acyl-homoserine lactone signals) [Niu 2008]
Cloning in Acinetobacter baumannii: the abaI gene is cloned into the pBluescript SK vector [Niu 2008]
Application in Acinetobacter baumannii: medicine (Acinetobacter baumannii is an important nosocomial pathogen and can cause a variety of infections including wound infection, bloodstrem infection, ventilator-acquired pneumonia, and urinary tract infections) [Niu 2008]
Names used in Acinetobacter baumannii: AbaI [Niu 2008]; acyl-homoserine-lactone synthase [Niu 2008]; AHL synthase [Niu 2008]; autoinducer synthase [Niu 2008]

Protein in Chromobacterium violaceum: gene cviI encoding HHL synthase [Lee 2010]
Natural substrates and products in Chromobacterium violaceum: hexanoyl-[acyl-carrier protein] + S-adenosyl-L-methionine -> [acyl-carrier protein] + S-methyl-5'-thioadenosine + N-hexanoyl -L-homoserine lactone [Lee 2010]
Function in Chromobacterium violaceum: physiological function (the transcriptional regulator CviR, a LuxR homologue, and signal synthase CviI, a LuxI homologue, form the quorum sensing system) [Lee 2010]
Cloning in Chromobacterium violaceum: gene cviI, a luxI homologue, DNA and amino acid sequence determination and analysis, expression in the wild-type strain KT2440 and a ppoR (luxR homologue) mutant of Pseudomonas putida, the luxI homologue is located on a broad-host-range plasmid. The recombinant PpoR-HHL complex is not involved in the response to oxidative stresses caused by paraquat, hydrogen peroxide, cumene hydroperoxide, and salicylate, but responds to antibiotic stress caused by ampicillin, strain KT2440 harbouring the pHHL plasmid evidences significantly reduced attachment to a polystyrene surface, phenotype, detailed overview. Identification of 71 HHL-signalling target genes regulated by PpoR in the recombinant strain [Lee 2010]
Names used in Chromobacterium violaceum: acylhomoserine lactone synthase [Lee 2010]; AHL synthase [Lee 2010]; C6-AHL synthase [Lee 2010]; HHL synthase [Lee 2010]; N-hexanoyl homoserine lactone synthase [Lee 2010]; signal synthase CviI [Lee 2010]

Protein in Pectobacterium carotovorum: formerly Erwinia carotovora, gene expI [Tsai 2010]
Natural substrates and products in Pectobacterium carotovorum: 3-oxohexanoyl-[acyl-carrier protein] + S-adenosyl-L-methionine -> [acyl-carrier protein] + S-methyl-5'-thioadenosine + N-3-oxohexanoyl-L-homoserine lactone [Tsai 2010]; an acyl-[acyl-carrier protein] + S-adenosyl-L-methionine -> an [acyl-carrier protein] + S-methyl-5'-thioadenosine + an N-acyl-L-homoserine lactone [Tsai 2010]
Function in Pectobacterium carotovorum: evolution (ExpI is related to members of the LuxI family) [Tsai 2010]; malfunction (an expR-virR-expI triple mutant is a phenocopy of the virR-expI double mutant, suggesting that ExpR does not play any role in regulating these genes. Exoenzyme production in a virR-expI mutant is still induced at high cell density, rather than constitutive) [Tsai 2010]; molecular mechanism of action of ExpR as transcription factor, overview [Tsai 2010]; physiological function (ExpI controls the expression of the corresponding genes encoding enzymes capable of degrading pectate, cellulose, and protein involved in maceration of plant tissues of the pathogen's host plants. Chemical communication within populations of bacteria enable them to estimate their population density, a process sometimes referred to as quorum sensing. Signalling among Proteobacteria often involves N-acyl-homoserine lactones, which have identical polar head groups and a variety of hydrophobic acyl groups that differ in length, oxidation, and desaturation. AHL signal molecules are often referred to as autoinducers. They are synthesized by LuxI-type AHL synthases. Most LuxR-type receptors, i.e. LuxR, LasR, and TraR, and ExpR1 and ExpR2 (or VirR) in Pectobacterium carotovorum, require N-acyl-homoserine lactones for function and in at least some cases, N-acyl-homoserine lactones are required for protein folding and protease resistance. Receptor ExpR2 or VirR, detects a broader variety of N-acyl-homoserine lactones than ExpR1, and VirR is solely responsible for exoenzyme production. CarR is also a LuxR homolog and directly activates the car operon. CarR is rather closely related to members of the EsaR family, which might suggest that its activity can be blocked by cognate N-acyl-L-homoserine lactones. CarR is often referred to as N-acyl-L-homoserine lactone-independent, as it was able to activate the car operon of Pectobacterium carotovorum in a strain lacking N-acyl-L-homoserine lactones. The CarR protein of Pectobacterium carotovorum requires N-3-oxohexanoyl-L-homoserine lactone synthesized by ExpI to activate the organism's car operon) [Tsai 2010]
Expression in Pectobacterium carotovorum: down-regulated (ExpR negatively regulates ExpI expression) [Tsai 2010]
Names used in Pectobacterium carotovorum: AHL synthase [Tsai 2010]; ExpI [Tsai 2010]

Protein in Serratia sp.: gene smaI [Tsai 2010]
Natural substrates and products in Serratia sp.: an acyl-[acyl-carrier protein] + S-adenosyl-L-methionine -> [acyl-carrier protein] + S-methyl-5'-thioadenosine + an N-acyl-L-homoserine lactone [Tsai 2010]; SmaI synthesizes predominantly butanoyl-HSL and smaller amounts of hexanoyl-HSL [Tsai 2010]; N-butanoyl-[acyl-carrier protein] + S-adenosyl-L-methionine -> [acyl-carrier protein] + S-methyl-5'-thioadenosine + N-butanoyl-L-homoserine lactone [Tsai 2010]; N-hexanoyl-[acyl-carrier protein] + S-adenosyl-L-methionine -> [acyl-carrier protein] + S-methyl-5'-thioadenosine + N-hexanoyl-L-homoserine lactone [Tsai 2010]
Function in Serratia sp.: malfunction (a smaI mutation abolishes the synthesis of the antibiotic carbapenem, the pigment prodigiosin, and several hydrolytic enzymes, while a smaR smaI double mutant restores their production) [Tsai 2010]; molecular mechanism of action of SmaR as transcription factor, LuxR-type protein SmaR activity is blocked by the cognate N-acyl-L-homoserine lactone, overview [Tsai 2010]; physiological function (chemical communication within populations of bacteria enable them to estimate their population density, a process sometimes referred to as quorum sensing. Signalling among Proteobacteria often involves N-acyl-homoserine lactones, which have identical polar head groups and a variety of hydrophobic acyl groups that differ in length, oxidation, and desaturation. AHL signal molecules are often referred to as autoinducers. They are synthesized by LuxI-type AHL synthases. Most LuxR-type receptors, i.e. LuxR, LasR, and TraR, require N-acyl-homoserine lactones for function and in at least some cases, N-acyl-homoserine lactones are required for protein folding and protease resistanceCarR is also a LuxR homolog and directly activates the car operon. CarR is rather closely related to members of the EsaR family, which might suggest that its activity can be blocked by cognate N-acyl-L-homoserine lactones. CarR is often referred to as N-acyl-L-homoserine lactone-independent, as it was able to activate the car operon of Pectobacterium carotovorum in a strain lacking N-acyl-L-homoserine lactones. CarR is essential for transcription of the Serratia car operon and functions perfectly well in an N-acyl-L-homoserine lactone-defective strain. It still seems possible that CarR could be antagonized by N-acyl-L-homoserine lactones, although it functions in strains that produce N-butanoyl-L-homoserine lactone) [Tsai 2010]
Names used in Serratia sp.: AHL synthase [Tsai 2010]; SmaI [Tsai 2010]

Protein in Nitrosospira multiformis: nmuI (V5JG72) [Gao 2014]
Substrates and products in Nitrosospira multiformis: 3-oxotetradecanoyl-[acyl-carrier protein] + S-adenosyl-L-methionine -> N-(3-oxotetradecanoyl)-L-homoserine lactone + [acyl-carrier protein] + S-methyl-5'-thioadenosine [Gao 2014]; tetradecanoyl-[acyl-carrier protein] + S-adenosyl-L-methionine -> N-tetradecanoyl-L-homoserine lactone + [acyl-carrier protein] + S-methyl-5'-thioadenosine [Gao 2014]
Subunits in Nitrosospira multiformis: x * 22900, calculated [Gao 2014]
Molecular weight in Nitrosospira multiformis: 22900 Da (x * 22900, calculated) [Gao 2014]
pI in Nitrosospira multiformis: 6.1 (calculated) [Gao 2014]
Crystal structure in Nitrosospira multiformis: molecular modeling of structure [Gao 2014]
Cloning in Nitrosospira multiformis: expression in Escherichia coli [Gao 2014]
Names used in Nitrosospira multiformis: NmuI [Gao 2014]; Nmul_A2390 [Gao 2014]

Protein in Mesorhizobium loti: mrlI1 (B0ZTB8), mrlI2 (B0ZTC1) [Yang 2009]
Activators (+) in Mesorhizobium loti: MrlR1 (regulatory factor MrlR1 induced gene expression of mrlI1 which is followed by production of homoserine lactones) [Yang 2009]
Function in Mesorhizobium loti: physiological function (production of quorum-sensing signals for communication between rhizobia and their plant hosts) [Yang 2009]
Variants in Mesorhizobium loti: strains with in frame deletions of mrlI1 and mrlI2 are produced [Yang 2009]
Cloning in Mesorhizobium loti: expressed in Escherichia coli [Yang 2009]
Names used in Mesorhizobium loti: acyl-homoserine lactone synthase [Yang 2009]; AHL synthase [Yang 2009]; MrlI1 [Yang 2009]; MrlI2 [Yang 2009]

Protein in Burkholderia glumae: gene ahpF [Chung 2011]
Natural substrates and products in Burkholderia glumae: octanoyl-[acyl-carrier protein] + S-adenosyl-L-methionine -> [acyl-carrier protein] + S-methyl-5'-thioadenosine + N-octanoyl-L-homoserine lactone [Chung 2011]
Inhibitors (-) in Burkholderia glumae: E9C-3oxoC6 (competitively inhibits N-octanoyl -L-homoserine lactone binding to TofR, binding structure, overview) [Chung 2011]; J8-C8 (binds to TofI, occupying the binding site for the acyl chain of the TofI cognate substrate, acylated acyl-carrier protein, and reaction byproduct, 5'-methylthioadenosine, independently binds to the binding site for a second substrate, S-adenosyl-L-methionine, TofI(3MDELTA)/J8-C8/MTA ternary complex, binding structure, overview. In the ternary complex, J8-C8 is bound to the pocket observed in the apo-TofI(3M?) structure. The octanoyl chain is almost in an elongated conformation) [Chung 2011]
Function in Burkholderia glumae: physiological function (the enzyme is involved in quorum sensing and biosynthesis of N-acyl-L-homoserine lactones. Quorum sensing controls certain behaviors of bacteria in response to population density and influences the virulence. In Gram-negative bacteria, quorum sensing is often mediated by N-acyl-L-homoserine lactones. Quorum sensing controls virulence, motility, and protein secretion and is mediated by the binding of N-octanoyl-L-homoserine lactone to its cognate receptor, TofR) [Chung 2011]
Application in Burkholderia glumae: drug development (synthetic inhibitors of acyl-HSL synthases might be useful therapeutically for controlling pathogens) [Chung 2011]
Names used in Burkholderia glumae: acyl-HSL synthase [Chung 2011]; N-acyl-homoserine lactone synthase [Chung 2011]; TofI [Chung 2011]

References:
[Watson 2001] Watson, W.T.; Murphy, F.V.I.V.; Gould, T.A.; Jambeck, P.; Val, D.L.; Cronan, J.E., Jr.; Beck von Bodman, S.; Churchill, M.E.A. Crystallization and rhenium MAD phasing of the acyl-homoserinelactone synthase EsaI (2001), Acta Crystallogr. Sect. D, 57, 1945-1949.
[Kirke 2004] Kirke, D.F.; Swift, S.; Lynch, M.J.; Williams, P. The Aeromonas hydrophila LuxR homologue AhyR regulates the N-acyl homoserine lactone synthase, AhyI positively and negatively in a growth phase-dependent manner (2004), FEMS Microbiol. Lett., 241, 109-117.
[Kirwan 2006] Kirwan, J.P.; Gould, T.A.; Schweizer, H.P.; Bearden, S.W.; Murphy, R.C.; Churchill, M.E. Quorum-sensing signal synthesis by the Yersinia pestis acyl-homoserine lactone synthase YspI (2006), J. Bacteriol., 188, 784-788.
[Brader 2005] Brader, G.; Sjoblom, S.; Hyytiainen, H.; Sims-Huopaniemi, K.; Palva, E.T. Altering substrate chain length specificity of an acylhomoserine lactone synthase in bacterial communication (2005), J. Biol. Chem., 280, 10403-10409.
[Chakrabarti 2003] Chakrabarti, S.; Sowdhamini, R. Functional sites and evolutionary connections of acylhomoserine lactone synthases (2003), Protein Eng., 16, 271-278.
[Niu 2008] Niu, C.; Clemmer, K.M.; Bonomo, R.A.; Rather, P.N. Isolation and characterization of an autoinducer synthase from Acinetobacter baumannii (2008), J. Bacteriol., 190, 3386-3392.
[Yang 2009] Yang, M.; Sun, K.; Zhou, L.; Yang, R.; Zhong, Z.; Zhu, J. Functional analysis of three AHL autoinducer synthase genes in Mesorhizobium loti reveals the important role of quorum sensing in symbiotic nodulation (2009), Can. J. Microbiol., 55, 210-214.
[Hussain 2008] Hussain, M.; Zhang, H.; Xu, J.; Liu, Q.; Jiang, Z.; Zhang, L. The acyl-homoserine lactone-type quorum-sensing system modulates cell motility and virulence of Erwinia chrysanthemi pv. zeae (2008), J. Bacteriol., 190, 1045-1053.
[Rampioni 2012] Rampioni, G.; Bertani, I.; Pillai, C.R.; Venturi, V.; Zennaro, E.; Leoni, L. Functional characterization of the quorum sensing regulator RsaL in the plant-beneficial strain Pseudomonas putida WCS358 (2012), Appl. Environ. Microbiol., 78, 726-734.
[Lee 2010] Lee, Y.; Yeom, J.; Kim, J.; Jung, J.; Jeon, C.O.; Park, W. Phenotypic and physiological alterations by heterologous acylhomoserine lactone synthase expression in Pseudomonas putida (2010), Microbiology, 156, 3762-3772.
[Tsai 2010] Tsai, C.S.; Winans, S.C. LuxR-type quorum-sensing regulators that are detached from common scents (2010), Mol. Microbiol., 77, 1072-1082.
[Anbazhagan 2012] Anbazhagan, D.; Mansor, M.; Yan, G.O.; Md Yusof, M.Y.; Hassan, H.; Sekaran, S.D. Detection of quorum sensing signal molecules and identification of an autoinducer synthase gene among biofilm forming clinical isolates of Acinetobacter spp. (2012), PLoS ONE, 7, e36696.
[Chung 2011] Chung, J.; Goo, E.; Yu, S.; Choi, O.; Lee, J.; Kim, J.; Kim, H.; Igarashi, J.; Suga, H.; Moon, J.S.; Hwang, I.; Rhee, S. Small-molecule inhibitor binding to an N-acyl-homoserine lactone synthase (2011), Proc. Natl. Acad. Sci. USA, 108, 12089-12094.
[Gao 2014] Gao, J.; Ma, A.; Zhuang, X.; Zhuang, G. An N-acyl homoserine lactone synthase in the ammonia-oxidizing bacterium Nitrosospira multiformis (2014), Appl. Environ. Microbiol., 80, 951-958.
[How 2015] How, K.; Hong, K.; Sam, C.; Koh, C.; Yin, W.; Chan, K. Unravelling the genome of long chain N-acylhomoserine lactone-producing Acinetobacter sp. strain GG2 and identification of its quorum sensing synthase gene (2015), Front. Microbiol., 6, 240.
[Yang 2018] Yang, Y.; Zhou, M.; Hardwidge, P.; Cui, H.; Zhu, G. Isolation and characterization of N-acyl homoserine lactone-producing bacteria from cattle rumen and swine intestines (2018), Front. Cell. Infect. Microbiol., 8, 155 .
[Jin 2020] Jin, L.; Zhang, X.; Shi, H.; Wang, W.; Qiao, Z.; Yang, W.; Du, W. Identification of a novel N-acyl homoserine lactone synthase, AhyI, in Aeromonas hydrophila and structural basis for its substrate specificity (2020), J. Agric. Food Chem., 68, 2516-2527 .
[Hosoe 2020] Hosoe, A.; Suenaga, T.; Sugi, T.; Iizumi, T.; Nagai, N.; Terada, A. Complete genome sequence of Pseudomonas putida strain TS312, harboring an HdtS-type N-acyl-homoserine lactone synthase, isolated from a paper mill (2020), Microbiol. Resour. Announc., 9, e00055-20 .